Organism: Methanothermobacter thermautotrophicus (strain ATCC 29096 / DSM 1053 / JCM 10044 / NBRC 100330 / Delta H) (Methanobacterium thermoautotrophicum)

Sub-pathway: L-seryl-tRNA(Sec) from L-serine and tRNA(Sec)
Step 1 of 1: Type-2 serine--tRNA ligase, gene serS (MTH_1122), UniProt O27194, EC 6.1.1.11
  tRNA(Ser) + L-serine + ATP = L-seryl-tRNA(Ser) + AMP + diphosphate + H(+) [RHEA:12292]
  tRNA(Sec) + L-serine + ATP = L-seryl-tRNA(Sec) + AMP + diphosphate + H(+) [RHEA:42580]
  Cofactors: Zn(2+)
  Location: Cytoplasm
  Function: Catalyzes the attachment of serine to tRNA(Ser). Is also able to aminoacylate tRNA(Sec) with serine, to form the misacylated tRNA L-seryl-tRNA(Sec), which will be further converted into selenocysteinyl-tRNA(Sec).

Pathway: selenocysteinyl-tRNA(Sec) biosynthesis (aminoacyl-trna biosynthesis) in Methanothermobacter thermautotrophicus (strain ATCC 29096 / DSM 1053 / JCM 10044 / NBRC 100330 / Delta H) (Methanobacterium thermoautotrophicum).
